cypermethrin
Oreochromis niloticus, Comparative Toxicogenomics Database, MeSH C017160

Cypermethrin affects the activity of protein:
- CAT (PMID 11911634)

Effects on cell and tissue processes:
- cypermethrin affects chloride ion homeostasis, in Serum (PMID 21229307)
- [cypermethrin affects chloride ion homeostasis] which results in decreased abundance of Chlorides, in Serum (PMID 21229307)
- cypermethrin affects cholesterol homeostasis, in Serum (PMID 21229307)
- [cypermethrin affects cholesterol homeostasis] which results in increased abundance of Cholesterol, in Serum (PMID 21229307)
- cypermethrin affects glucose homeostasis, in Serum (PMID 21229307)
- [cypermethrin affects glucose homeostasis] which results in increased abundance of Blood Glucose, in Serum (PMID 21229307)
- cypermethrin results in increased positive regulation of cortisol secretion, in Serum (PMID 21229307)
- cypermethrin affects potassium ion homeostasis, in Serum (PMID 21229307)
- [cypermethrin affects potassium ion homeostasis] which results in increased abundance of Potassium, in Serum (PMID 21229307)
- cypermethrin affects sodium ion homeostasis, in Serum (PMID 21229307)
- [cypermethrin affects sodium ion homeostasis] which results in decreased abundance of Sodium, in Serum (PMID 21229307)
